TDP-4-oxo-6-deoxy-alpha-D-glucose-3,4-oxoisomerase
KEGG ortholog K24249
Symbol: qdtA
EC: 5.3.2.4

Reactions catalysed:
* dTDP-4-oxo-6-deoxy-D-glucose <=> dTDP-3-oxo-6-deoxy-D-glucose (R06424)

Pathways:
* O-Antigen nucleotide sugar biosynthesis (map00541)
* Metabolic pathways (map01100)
* Biosynthesis of nucleotide sugars (map01250)

Modules:
* dTDP-Qui3NAc biosynthesis, Glc-1P => dTDP-Qui3NAc (M01024)
